# The Putative Metal Transporter (PmtA) Family (TC 9.B.79)

Transporter Classification Database family. Class 9: Incompletely Characterized Transport Systems; subclass 9.B: Putative transport proteins.

In Streptococcus pyogenes, the PerR-regulated pmtA gene encoding the PerR-regulated putative metal transporter, contributed to resistance against peroxide stress. pmtA may function to link metal homeostasis and oxidative stress responses (Brenot et al., 2007).

PmtR (161 aas; 4 putative TMSs) shows sequence similarity (residues 25-65 shows 43% identity with residues 44-81) with the Synechocystis Na+/H+ exchanger TC# 2.A.36.7.2). However, no homologues are found outside of S. pyogenes.

The reaction believed to be catalyzed by PmtA is:

Metal (out) Metal (in).